N-Acetylation: reactions of human microbiome metabolites

Source: MiMeDB, the Microbial Metabolites Database

Reactions (main precursor => main product):
L-Serine => O-Acetylserine; enzyme: Serine acetyltransferase; found in 1 microbe, among them Escherichia coli; source PathBank
2-Ketobutyric acid => Formic acid; enzyme: Formate acetyltransferase 1; found in 1 microbe, among them Escherichia coli; source PathBank
Propionyl-CoA => Propanoyl phosphate; enzyme: Phosphate acetyltransferase; found in 1 microbe, among them Escherichia coli; source PathBank
dTDP-thomosamine => TDP-Fuc4NAc; enzyme: dTDP-fucosamine acetyltransferase; found in 1 microbe, among them Escherichia coli; source PathBank
L-Glutamic acid => N-Acetyl-L-glutamic acid; enzyme: Amino-acid acetyltransferase; found in 1 microbe, among them Escherichia coli; source PathBank
Spermidine => N8-Acetylspermidine; enzyme: Spermidine N(1)-acetyltransferase; found in 1 microbe, among them Escherichia coli; source PathBank
dTDP-D-Fucosamine => dTDP-4-Acetamido-4,6-dideoxy-D-galactose; enzyme: dTDP-fucosamine acetyltransferase; found in 1 microbe, among them Escherichia coli; source PathBank
Acetyl-CoA => Acetylphosphate; enzyme: Phosphate acetyltransferase; found in 1 microbe, among them Escherichia coli; source PathBank
Acetoacetyl-CoA => Acetyl-CoA; enzyme: Acetyl-CoA acetyltransferase; found in 1 microbe, among them Escherichia coli; source PathBank
L-Homoserine => Acetylhomoserine; enzyme: Homoserine O-acetyltransferase; found in 1 microbe, among them Saccharomyces cerevisiae; source PathBank
Acetyl-CoA => Acetoacetyl-CoA; enzyme: Acetyl-CoA acetyltransferase; found in 1 microbe; source PathBank
L-Carnitine => L-Palmitoylcarnitine; enzyme: Carnitine O-acetyltransferase, mitochondrial; found in 1 microbe; source PathBank
Acetyl-CoA => Hydrogen Ion; enzyme: Spermidine N(1)-acetyltransferase; found in 8 microbes, among them Thermoplasma acidophilum, Bacillus subtilis, Escherichia coli, Wigglesworthia glossinidia, Vibrio cholerae; source RHEA
Acetyl-CoA => CoA; enzyme: Polysialic acid O-acetyltransferase; found in 1 microbe, among them Escherichia coli; source RHEA
Acetyl-CoA => Hydrogen Ion; enzyme: Aminoglycoside N(3)-acetyltransferase IV; found in 10 microbes, among them Enterobacter cloacae, Acinetobacter baumannii, Pseudomonas aeruginosa, Streptomyces fradiae, Streptomyces rimosus, Serratia marcescens; source RHEA
Acetyl-CoA => CoA; enzyme: Galactoside O-acetyltransferase; found in 2 microbes, among them Escherichia coli, Lactococcus lactis; source RHEA
Acetyl-CoA => Hydrogen Ion; enzyme: Histone acetyltransferase rtt109; found in 21 microbes, among them Aspergillus flavus, Aspergillus nidulans, Pneumocystis carinii, Schizosaccharomyces pombe, Cryptococcus neoformans, Saccharomyces cerevisiae, Aspergillus oryzae, Fusarium graminearum, Ustilago maydis, Aspergillus fumigatus, Candida albicans, Debaryomyces hansenii, Yarrowia lipolytica, Kluyveromyces lactis, Candida glabrata, Eremothecium gossypii, Neurospora crassa; source RHEA
2-hydroxyisobutanoyl-CoA => Hydrogen Ion; enzyme: tRNA(Met) cytidine acetyltransferase TmcA; found in 17 microbes, among them Escherichia coli, Aspergillus nidulans, Schizosaccharomyces pombe, Cryptococcus neoformans, Saccharomyces cerevisiae, Aspergillus oryzae, Fusarium graminearum, Ustilago maydis, Aspergillus fumigatus, Candida albicans, Debaryomyces hansenii, Yarrowia lipolytica, Kluyveromyces lactis, Candida glabrata, Eremothecium gossypii, Neurospora crassa; source RHEA
Acetyl-CoA => Hydrogen Ion; enzyme: Ribosomal-protein-serine acetyltransferase; found in 1 microbe, among them Escherichia coli; source RHEA
Water => Hydrogen Ion; enzyme: tRNA(Met) cytidine acetyltransferase TmcA; found in 21 microbes, among them Thermofilum pendens, Sulfolobus islandicus, Haloferax volcanii, Haloarcula marismortui, Methanopyrus kandleri, Pyrococcus abyssi, Aeropyrum pernix, Yersinia enterocolitica, Actinobacillus pleuropneumoniae, Citrobacter koseri, asymbiotica, Yersinia pestis, halophilus, Haemophilus influenzae, Escherichia coli, Shigella flexneri, Idiomarina loihiensis, Pectobacterium atrosepticum, Haemophilus ducreyi, Salmonella enterica, Vibrio cholerae; source RHEA
Acetyl-CoA => Hydrogen Ion; enzyme: N-terminal acetyltransferase B complex catalytic subunit naa20; found in 2 microbes, among them Schizosaccharomyces pombe, Saccharomyces cerevisiae; source RHEA
Acetyl-CoA => Hydrogen Ion; enzyme: N-alpha-acetyltransferase; found in 5 microbes, among them Sulfolobus acidocaldarius, Sulfolobus tokodaii, Sulfolobus solfataricus, Schizosaccharomyces pombe, Saccharomyces cerevisiae; source RHEA
Acetyl-CoA => Hydrogen Ion; enzyme: N-alpha-acetyltransferase RimI; found in 3 microbes, among them Mycobacterium tuberculosis, Saccharomyces cerevisiae, Schizosaccharomyces pombe; source RHEA
Acetyl-CoA => Hydrogen Ion; enzyme: N-alpha-acetyltransferase; found in 6 microbes, among them Sulfolobus acidocaldarius, Sulfolobus tokodaii, Sulfolobus solfataricus, Mycobacterium tuberculosis, Saccharomyces cerevisiae, Schizosaccharomyces pombe; source RHEA
Acetyl-CoA => Hydrogen Ion; enzyme: N-alpha-acetyltransferase; found in 7 microbes, among them Sulfolobus acidocaldarius, Sulfolobus tokodaii, Sulfolobus solfataricus, Mycobacterium tuberculosis, Schizosaccharomyces pombe, Saccharomyces cerevisiae; source RHEA
Water => Hydrogen Ion; enzyme: RNA cytidine acetyltransferase; found in 2 microbes, among them Saccharomyces cerevisiae, Schizosaccharomyces pombe; source RHEA
Crotonoyl-CoA => Hydrogen Ion; enzyme: Histone acetyltransferase esa1; found in 22 microbes, among them Aspergillus nidulans, Schizosaccharomyces pombe, Cryptococcus neoformans, Saccharomyces cerevisiae, Aspergillus oryzae, Fusarium graminearum, Ustilago maydis, Aspergillus fumigatus, Candida albicans, Debaryomyces hansenii, Yarrowia lipolytica, Kluyveromyces lactis, Candida glabrata, Eremothecium gossypii, Neurospora crassa; source RHEA
Crotonoyl-CoA => Hydrogen Ion; enzyme: Histone acetyltransferase esa1; found in 17 microbes, among them Aspergillus nidulans, Schizosaccharomyces pombe, Cryptococcus neoformans, Saccharomyces cerevisiae, Aspergillus oryzae, Fusarium graminearum, Ustilago maydis, Aspergillus fumigatus, Candida albicans, Debaryomyces hansenii, Yarrowia lipolytica, Kluyveromyces lactis, Candida glabrata, Eremothecium gossypii, Neurospora crassa; source RHEA
Acetyl-CoA => CoA; enzyme: Polysialic acid O-acetyltransferase; found in 1 microbe; source RHEA
L-Serine => CoA; enzyme: Serine/threonine-protein acetyltransferase YopJ; found in 8 microbes, among them Yersinia pseudotuberculosis, Yersinia pestis, pseudotuberculosis, Rhizobium sp. NGR234, Pseudomonas syringae, Mycobacterium bovis; source RHEA
L-Serine => CoA; enzyme: Serine/threonine-protein acetyltransferase YopJ; found in 8 microbes, among them Yersinia pseudotuberculosis, Yersinia pestis, pseudotuberculosis, Rhizobium sp. NGR234, Pseudomonas syringae, Mycobacterium tuberculosis; source RHEA
S-Adenosylmethionine => 5'-Deoxyadenosine; enzyme: tRNA uridine(34) acetyltransferase; found in 5 microbes, among them Methanocaldococcus infernus, Methanocaldococcus jannaschii, Dehalococcoides sp. CBDB1, Schizosaccharomyces pombe, Saccharomyces cerevisiae; source RHEA
L-Threonine => CoA; enzyme: Serine/threonine-protein acetyltransferase YopJ; found in 7 microbes, among them Yersinia pseudotuberculosis, Yersinia pestis, pseudotuberculosis, Rhizobium sp. NGR234, Pseudomonas syringae; source RHEA
L-Threonine => CoA; enzyme: Serine/threonine-protein acetyltransferase YopJ; found in 7 microbes; source RHEA